Regulon: GlxR regulon
Species: Corynebacterium efficiens YS-314
Database: RegPrecise 3
Biological process: Energy metabolism; Carbohydrate metabolism
Effector: Cyclic 3',5'-AMP
Regulator family: CRP
Regulator locus tag: CE0287
Regulog: GlxR - Corynebacteriaceae
Regulator type: Transcription factor
Regulation mode: repressor (activator)
Size: 155 genes in 77 operons
Method: comparative genomics reconstruction; positions are relative to the first gene's start codon

Regulated operons:
Operon whiB4
  Site: TGTGATGCATTCGACA at -84 (score 3.5)
  whiB4 (CE0283): Predicted transcriptional regulator, WhiB family
Operon nrdF
  Site: TGTGATGAAATTAACT at -212 (score 3.9)
  nrdF (CE2419): Ribonucleotide reductase of class Ib (aerobic), beta subunit (EC 1.17.4.1)
Operon gltB-gltD
  Site: TGTGATCTGCAGCATA at -144 (score 4.1)
  gltB (CE0158): Glutamate synthase [NADPH] large chain (EC 1.4.1.13)
  gltD (CE0159): Glutamate synthase [NADPH] small chain (EC 1.4.1.13)
Operon aceA
  Sites: AGTGATGAGGATCACG at -259 (score 4.2); TGTGAAGCACGCCACC at -133 (score 4.2); GGGGATTCGCATCACA at -83 (score 3.8)
  aceA (CE2232): Isocitrate lyase (EC 4.1.3.1) / Methylisocitrate lyase (EC 4.1.3.30)
Operon sdhC-sdhA-sdhB-cg0448
  Site: TGTGAGCAGTATCACT at -222 (score 4.3)
  sdhC (CE0386): Succinate dehydrogenase, cytochrome b subunit (EC 1.3.99.1)
  sdhA (CE0387): Succinate dehydrogenase, flavoprotein subunit (EC 1.3.99.1)
  sdhB (CE0388): Succinate dehydrogenase, iron-sulfur cluster subunit (EC 1.3.99.1)
  cg0448 (CE0389): Conserved hypothetical protein
Operon ramB
  Site: GGTGACCCTGATCACG at -29 (score 4)
  ramB (CE0385): Acetate metabolism transcriptional regulator RamB, XRE family
Operon benE
  Site: AGTGAGTTGGGACACT at -43 (score 4.1)
  benE (CE2502): Benzoate transporter
Operon benK
  Site: TGTGAATCAGATCACC at -62 (score 4.5)
  benK (CE2310): Benzoate transporter, MFS family
Operon gntK
  Site: TGTGAGTAATCACACC at -194 (score 3.8)
  gntK (CE2384): Gluconokinase (EC 2.7.1.12)
Operon benA-benB-benC-benD
  Site: TGTGATTCAGGTCATG at -157 (score 4)
  benA (CE2305): Benzoate 1,2-dioxygenase, alpha subunit (EC 1.14.12.10)
  benB (CE2306): Benzoate 1,2-dioxygenase, beta subunit (EC 1.14.12.10)
  benC (CE2307): Benzoate 1,2-dioxygenase, gamma subunit (EC 1.14.12.10)
  benD (CE2308): 1,2-dihydroxycyclohexa-3,5-diene-1-carboxylate dehydrogenase (EC 1.3.1.25)
Operon whiB1
  Site: GGTGACGTTGCCCACA at -264 (score 4.1)
  whiB1 (CE0783): Predicted transcriptional regulator, WhiB family
Operon cg0879
  Sites: CGTGTGCTGAATCACA at -262 (score 4.2); AGAGCCGGAGCTCACA at -180 (score 3.5)
  cg0879 (CE0784): Conserved hypothetical protein
Operon putP-cg1313-cg1314
  Site: AGTGTTGGGCTTCACA at -99 (score 3.9)
  putP (CE1262): Sodium/proline symporter
  cg1313 (CE1261): Putative exported protein
  cg1314 (CE1260): integral membrane protein
Operon fas-IB
  Site: TGTGATGTTCCACACA at -164 (score 4.6)
  fas-IB (CE0913): Fatty acids acetyl transferase (EC 2.3.1.38) / Enoyl-[acyl-carrier-protein] reductase of FASI (EC 1.3.1.9) / 3-hydroxypalmitoyl-[acyl-carrier-protein] dehydratase (EC 4.2.1.61)
Operon rpf2-ksgA-ispE-cg1040-pdxK
  Site: AGTGACATAGCCCACA at -167 (score 4.4)
  rpf2 (CE0971): Cell wall-binding protein
  ksgA (CE0972): Dimethyladenosine transferase (EC 2.1.1.-)
  ispE (CE0973): 4-diphosphocytidyl-2-C-methyl-D-erythritol kinase (EC 2.7.1.148)
  cg1040 (CE0974): Predicted ABC transporter, ATP-binding protein
  pdxK (CE0975): Pyridoxal kinase (EC 2.7.1.35)
Operon utrD-utrE
  Site: TGGGAATCATCTCACC at -259 (score 3.4)
  utrD (CE1004): Urea ABC transporter, ATP-binding protein 1
  utrE (CE1005): Urea ABC transporter, ATP-binding protein 1
Operon utrA-utrB-utrB
  Site: TGTGGGCTGCGACACC at -100 (score 3.9)
  utrA (CE1000): Urea ABC transporter, substrate-binding protein
  utrB (CE1001): Urea ABC transporter, permease protein 1
  utrB (CE1003): Urea ABC transporter, permease protein 2
Operon coaA
  Site: TGTTGCCCCAATCACA at -61 (score 3.7)
  coaA (CE1057): Pantothenate kinase (EC 2.7.1.33)
Operon cg1142-cg1141-cg1140-cg1139
  Site: TGTGTCGTGAACCACA at -79 (score 4.4)
  cg1142 (CE1067): Conserved hypothetical protein
  cg1141 (CE1066): Conserved hypothetical protein
  cg1140 (CE1065): Conserved hypothetical protein
  cg1139 (CE1064): Conserved hypothetical protein
Operon cg1143-cg1144
  Site: TGTGGTTCACGACACA at -1 (score 4.4)
  cg1143 (CE1068): Predicted transcriptional regulator, GntR family
  cg1144 (CE1069): Conserved hypothetical protein
Operon fum
  Site: GGTGAATTACCACACC at -160 (score 3.8)
  fum (CE1071): Fumarate hydratase class II (EC 4.2.1.2)
Operon pobA
  Site: TGAGACCCATATCACT at -129 (score 4.3)
  pobA (CE1133): P-hydroxybenzoate hydroxylase (EC 1.14.13.2)
Operon deaD
  Sites: GGTGATGGGTGTCACC at -179 (score 3.8); CGTGACCTGCGTTTCA at -105 (score 3.4)
  deaD (CE1259): Cold shock ATP-dependent RNA helicase
Operon narK-narG-narH-CE1294-narI
  Site: CGTGAATTAGAGCACA at -57 (score 4.1)
  narK (CE1297): Nitrate/nitrite transporter
  narG (CE1296): Respiratory nitrate reductase alpha chain (EC 1.7.99.4)
  narH (CE1295): Respiratory nitrate reductase beta chain (EC 1.7.99.4)
  CE1294: Respiratory nitrate reductase delta chain (EC 1.7.99.4)
  narI (CE1293): Respiratory nitrate reductase gamma chain (EC 1.7.99.4)
Operon qacX
  Site: TGTGAGCCTGATCCCC at -397 (score 3.5)
  qacX (CE2496): Predicted permease
Operon echA3-cg1050
  Site: TGTGATGTGTCACACT at -22 (score 4.3)
  echA3 (CE0981): 3-hydroxyisobutyryl-CoA hydrolase (EC 3.1.2.4)
  cg1050 (CE0982): Conserved hypothetical protein
Operon cg0952-mctC
  Sites: AGTGATTTGCATCGCT at -120 (score 3.9); CGTGGCTCATGTCACT at -34 (score 3.9)
  cg0952 (CE1091): Putative membrane protein
  mctC (CE1092): Monocarboxylic acid transporter
Operon cg0952-mctC
  Sites: TGTGAGTTAGGTAACT at -170 (score 4.2); TGTGACCGACAACATA at -135 (score 3.9)
  cg0952 (CE0909): Putative membrane protein
  mctC (CE0910): Monocarboxylic acid transporter
Operon ptsG
  Site: AGTGTGCTGGTTCACA at -241 (score 4.1)
  ptsG (CE1458): Glucose-specific PTS system, IIABC component
Operon ndh
  Site: CGTGACACGCGCCATA at -191 (score 3.4)
  ndh (CE1593): NADH dehydrogenase (EC 1.6.99.3)
Operon ctaE-qcrC-qcrA-qcrB
  Site: TGTGACTTGTCTCTCA at -248 (score 4.4)
  ctaE (CE2085): Cytochrome c oxidase polypeptide III (EC 1.9.3.1)
  qcrC (CE2084): Ubiquinol cytochrome C oxidoreductase, cytochrome C1 subunit
  qcrA (CE2083): Ubiquinol-cytochrome C reductase, iron-sulfur subunit (EC 1.10.2.2)
  qcrB (CE2082): Ubiquinol cytochrome C oxidoreductase, cytochrome B subunit (EC 1.10.2.2)
Operon mptB-CORAM0001_0942-CORAM0001_0941-ctaA
  Site: TGAGATGTCCGTCACA at -80 (score 4.5)
  mptB (CE1688): Putative membrane protein
  CORAM0001_0942 (CE1689): ABC-type multidrug transport system, ATPase component
  CORAM0001_0941 (CE1690): ABC drug efflux pump, inner membrane subunit, DrrB family
  ctaA (CE1691): Cytochrome oxidase assembly protein
Operon gluA-gluB-gluC-gluD
  Site: AATGGACTCAATCACA at -1 (score 3.5)
  gluA (CE1844): Glutamate ABC transporter, ATP-binding protein
  gluB (CE1845): Glutamate ABC transporter, substrate-binding protein
  gluC (CE1846): Glutamate ABC transporter, permease protein 1
  gluD (CE1847): Glutamate ABC transporter, permease protein 2
Operon fruR-pfkB-ptsF-ptsH
  Sites: AGTGTCATGACTCACA at -263 (score 4.2); TGAGATCTGTAACACA at -90 (score 4.3)
  fruR (CE1827): Fructose utilization transcriptional regulator FruR, DeoR family
  pfkB (CE1828): 1-phosphofructokinase (EC 2.7.1.56)
  ptsF (CE1829): Fructose-specific PTS, IIABC component
  ptsH (CE1830): Phosphocarrier protein of PTS system
Operon ptsI
  Site: TGTGTTACAGATCTCA at -156 (score 4.3)
  ptsI (CE1826): Phosphoenolpyruvate-protein phosphotransferase of PTS system (EC 2.7.3.9)
Operon cg1840
  Site: GGTTATGTAGATCACC at -123 (score 3.9)
  cg1840 (CE1750): Conserved hypothetical protein
Operon glnK-glnD
  Site: GGTGAACCGTCCCACA at -49 (score 3.7)
  glnK (CE1967): Nitrogen regulatory protein PII
  glnD (CE1966): [Protein-PII] Uridylyltransferase
Operon amtB
  Site: TGTGCCGGAGATTACA at -249 (score 3.7)
  amtB (CE1968): ammonium transporter NrgA
Operon dtpT
  Site: TGTGATTTATTTCAAT at -273 (score 3.8)
  dtpT (CE2903): Di-/tripeptide transporter
Operon genK-genH
  Site: TGTAACCTAACTCACC at -30 (score 4)
  genK (CE2862): Gentisate transporter
  genH (CE2863): 3-hydroxybenzoate 6-hydroxylase
Operon genR
  Site: GGTGAGTTAGGTTACA at -35 (score 4)
  genR (CE2861): 3-hydroxybenzoate degradation transcriptional regulator, IclR family
Operon genD-genF-genM
  Site: TATGTTCGAGTTCACA at -57 (score 3.7)
  genD (CE2860): Gentisate 1,2-dioxygenase (EC 1.13.11.4)
  genF (CE2859): Fumarylpyruvate hydrolase
  genM (CE2858): Maleylpyruvate isomerase, mycothiol-dependent (EC 5.2.1.4)
Operon cg3226-lldD
  Site: GGTGACGTGCCTTACA at -47 (score 3.9)
  cg3226 (CE2761): L-lactate permease, PF00083 family
  lldD (CE2762): L-lactate dehydrogenase (EC 1.1.2.3)
Operon rpf1
  Site: TGTGACATACATCATA at -391 (score 4.6)
  rpf1 (CE0894): Resuscitation-promoting factor Rpf1
Operon glcB
  Sites: CGTGATCCTCATCACT at -230 (score 4.2); GGTGATGGTTATCACT at -72 (score 3.9)
  glcB (CE2231): Malate synthase G (EC 2.3.3.9)
Operon ftn
  Site: TATGACGCTGACCACA at -182 (score 3.9)
  ftn (CE2420): Ferritin
Operon ctaD-serB-cg2778
  Site: TGTGAGGGGGTTCACA at -236 (score 4.3)
  ctaD (CE2418): Cytochrome c oxidase polypeptide I (EC 1.9.3.1)
  serB (CE2417): Phosphoserine phosphatase (EC 3.1.3.3)
  cg2778 (CE2416): Putative hydrolase
Operon copB
  Site: GGTGATCAGTACCATA at -327 (score 3.4)
  copB (CE0281): Copper-translocating P-type ATPase (EC 3.6.3.4)
Operon pck
  Site: TGTGGCCCGTGTCTCA at -56 (score 4)
  pck (CE2691): Phosphoenolpyruvate carboxykinase [GTP] (EC 4.1.1.32)
Operon adhA
  Sites: TATGGTTTGTATCACT at -252 (score 3.9); TGTGACACAGAAAACA at -223 (score 4)
  adhA (CE0053): Alcohol dehydrogenase, Zn-dependent ( EC:1.1.1.1 )
Operon aldA
  Sites: TGTGCCCGCTGTCACA at 1 (score 3.8); TGTCACCTGGCACACA at 30 (score 3.6)
  aldA (CE2625): Aldehyde dehydrogenase (EC 1.2.1.3)
Operon actA
  Site: AGTGGGGTACGTCATA at -133 (score 4)
  actA (CE2460): Butyryl-CoA:acetate-CoA transferase (EC 2.8.3.8)
Operon sucC
  Site: AGTGATAGACTTCACA at -22 (score 4.3)
  sucC (CE2451): Succinyl-CoA ligase [ADP-forming], beta chain (EC 6.2.1.5)
Operon glnA
  Site: AGCGACGTACCTCACC at -240 (score 3.7)
  glnA (CE2104): Glutamine synthetase type I (EC 6.3.1.2)
Operon ctaC-ctaF
  Site: TGTGACGTAGGCTACA at -197 (score 4.2)
  ctaC (CE2087): Cytochrome c oxidase polypeptide II (EC 1.9.3.1)
  ctaF (CE2086): Cytochrome c oxidase polypeptide IV (EC 1.9.3.1)
Operon CE0277-copR-copS
  Site: GGTGGCCCCGGTCACC at -1 (score 3.5)
  CE0277: Hypothetical protein
  copR (CE0278): Copper homeostasis transcriptional regulator CopR, OmpR family
  copS (CE0279): Copper homeostasis regulatory system, sensor kinase
Operon gntP
  Sites: AGAGACATAGATCATA at -65 (score 3.9); TGTTTTGTGAACCACA at -36 (score 3.9)
  gntP (CE0611): Gluconate permease
Operon cg3195
  Sites: TGTAATCTGACTCCCA at -64 (score 3.4); AGTGATGTAGAGCACT at -36 (score 4.3)
  cg3195 (CE0612): Flavin-containing monooxygenase (FMO)
Operon sufR-sufB-sufD-sufC-sufS-sufU-sufT
  Site: TGTGACGGACATCTCA at -250 (score 4.5)
  sufR (CE1687): Iron-sulfur cluster biogenesis transcriptional regulator SufR, ArsR family
  sufB (CE1686): Iron-sulfur cluster assembly protein SufB
  sufD (CE1685): Iron-sulfur cluster assembly protein SufD
  sufC (CE1684): Iron-sulfur cluster assembly ATPase protein SufC
  sufS (CE1683): Cysteine desulfurase (EC 2.8.1.7), SufS subfamily
  sufU (CE1682): Iron-sulfur cluster assembly scaffold protein
  sufT (CE1681): Predicted Fe-S cluster assembly protein
Operon ltsA
  Site: TGTAGCCTACGTCACA at -354 (score 4.2)
  ltsA (CE2088): Asparagine synthetase [glutamine-hydrolyzing] (EC 6.3.5.4)
Operon catA-catB-catC
  Site: CATGACCTGAATCACA at -132 (score 4)
  catA (CE2304): Protocatechuate 3,4-dioxygenase beta subunit (EC 1.13.11.1)
  catB (CE2303): Muconate cycloisomerase (EC 5.5.1.1)
  catC (CE2302): Muconolactone isomerase (EC 5.3.3.4)
Operon pcaH-pcaG-pcaB-pcaC
  Site: TGAGATCTACATCACT at -36 (score 4.7)
  pcaH (CE2301): Protocatechuate 3,4-dioxygenase beta chain (EC 1.13.11.3)
  pcaG (CE2300): Protocatechuate 3,4-dioxygenase alpha chain (EC 1.13.11.3)
  pcaB (CE2299): 3-carboxy-cis,cis-muconate cycloisomerase (EC 5.5.1.2)
  pcaC (CE2298): 4-carboxymuconolactone decarboxylase (EC 4.1.1.44)
Operon CE0739-birA-cg0815-purK
  Site: CATGAAATAGGTCACA at -85 (score 3.8)
  CE0739: Hypothetical protein
  birA (CE0740): Biotin-protein ligase (EC 6.3.4.15)
  cg0815 (CE0741): Putative membrane protein
  purK (CE0742): Phosphoribosylaminoimidazole carboxylase ATPase subunit (EC 4.1.1.21)
Operon accD1
  Site: TGTGACCTATTTCATG at -65 (score 3.8)
  accD1 (CE0738): Propionyl-CoA carboxylase beta chain (EC 6.4.1.3)
Operon prpD-prpB-prpC
  Site: TGTGGCCCACAGCACA at -127 (score 4.3)
  prpD (CE0716): 2-methylcitrate dehydratase (EC 4.2.1.79)
  prpB (CE0717): Methylisocitrate lyase (EC 4.1.3.30)
  prpC (CE0718): 2-methylcitrate synthase (EC 2.3.3.5)
Operon ramA
  Site: CGTGTTCTGCACCACT at -371 (score 3.8)
  ramA (CE2445): Acetate metabolism transcriptional regulator RamA, LuxR family
Operon citH
  Site: AGTGACCCAGGCCACC at 29 (score 4.1)
  citH (CE2906): Citrate transporter CitH
Operon atpB-atpE-atpF-atpH-atpA-atpG-atpD-atpC
  Site: TGTGACACACCTAACA at -214 (score 4.2)
  atpB (CE1309): ATP synthase A chain (EC 3.6.3.14)
  atpE (CE1310): ATP synthase C chain (EC 3.6.3.14)
  atpF (CE1311): ATP synthase B chain (EC 3.6.3.14)
  atpH (CE1312): ATP synthase delta chain (EC 3.6.3.14)
  atpA (CE1313): ATP synthase alpha chain (EC 3.6.3.14)
  atpG (CE1314): ATP synthase gamma chain (EC 3.6.3.14)
  atpD (CE1315): ATP synthase beta chain (EC 3.6.3.14)
  atpC (CE1316): ATP synthase epsilon chain (EC 3.6.3.14)
Operon pstS-pstC-pstA-pstB
  Site: AGTGACATGCGTCGCG at -220 (score 3.5)
  pstS (CE2467): Phosphate ABC transport system, substrate-binding protein
  pstC (CE2466): Phosphate ABC transport system, permease protein 1
  pstA (CE2465): Phosphate ABC transport system, permease protein 2
  pstB (CE2464): Phosphate ABC transport system, ATP-binding protein
Operon thrC
  Site: AGTGATGGGGAACACT at -107 (score 3.9)
  thrC (CE2122): Threonine synthase (EC 4.2.3.1)
Operon fas-IA
  Site: GGTGAAGAAGGACACA at -385 (score 4)
  fas-IA (CE2392): [Acyl-carrier-protein] acetyl transferase of FASI (EC 2.3.1.38) / Enoyl-[acyl-carrier-protein] reductase of FASI (EC 1.3.1.9) / 3-hydroxypalmitoyl-[acyl-carrier-protein] dehydratase of FASI (EC 4.2.1.61)
Operon gltA
  Site: TGTGCCATGCTCCACT at -382 (score 3.7)
  gltA (CE0905): Citrate synthase (EC 2.3.3.1)
Operon cg1735
  Site: CGTGAGTAACATCACA at -347 (score 4.4)
  cg1735 (CE1659): Secreted cell wall-associated hydrolase (invasion-associated protein)
Operon dnaB
  Sites: AGTGGTTTTCCTCACT at -289 (score 4); GGAGTGGTAGCTCACA at -112 (score 3.8)
  dnaB (CE2816): Replicative DNA helicase (EC 3.6.1.-)
Operon pgk-tpiA-ppc
  Site: TGTGCCTCGGCACACC at -153 (score 3.5)
  pgk (CE1705): Phosphoglycerate kinase (EC 2.7.2.3)
  tpiA (CE1704): Triosephosphate isomerase (EC 5.3.1.1)
  ppc (CE1703): Phosphoenolpyruvate carboxylase (EC 4.1.1.31)
Operon cg3090-rmlB2
  Site: TGTGATCCATAACATA at -1 (score 4.1)
  cg3090 (CE0332): Predicted permease, MFS family
  rmlB2 (CE0333): UDP-glucose 4-epimerase (EC 5.1.3.2)
Operon gap
  Sites: GGTGATTTGCATCACA at -409 (score 4.8); TGTTAGGTAAGTCTCA at -115 (score 4.1)
  gap (CE1706): NAD-dependent glyceraldehyde-3-phosphate dehydrogenase (EC 1.2.1.12)
